S-1,2-dichlorovinyl-N-acetylcysteine
Homo sapiens, Comparative Toxicogenomics Database, MeSH C049705

S-1,2-dichlorovinyl-N-acetylcysteine affects the expression of mRNA:
- APOE, BCL2L1, C3, CASP8, CHST1, CXCL12, CXCL14, CXCL6, CXCL8, EIF1AX, EIF4E, OAS2, PHKB, PLA2G4A, SDHB, SOAT1, SOD2, TRIM22, YWHAZ (PMID 16844155)

S-1,2-dichlorovinyl-N-acetylcysteine results in increased expression of mRNA:
- ADK, CFH, MX1, NAT8, ZFX (PMID 16844155)
